Pathway figure: Lipid metabolic alterations induced by oncogenic events and TME cues
Paper: Lipid metabolic reprogramming in tumor microenvironment: from mechanisms to therapeutics. Hao-Ran Jin, et al. J Hematol Oncol. 2023;16(5):103. PMC10498649, F2
Candidate Homo sapiens genes, from OCR of the figure and alias matching: CD36, MYC, PTEN, GLUD1, ACSS2, ACLY, FASN, AGPAT2

Caption: Lipid metabolic alterations induced by oncogenic events and TME cues. Alterations in lipid metabolism in tumor cells are driven by oncogenic events and tumor environmental cues, such as hypoxia and nutritional deficiency conditions. a Activating mutations in oncogenes (such as MYC) and inactivation of tumor suppressor genes (such as p53 and PTEN) often occur in various tumor cells. Alterations in these genes subsequently upregulate the expression of key enzymes involved in lipid metabolism by regulating the PI3K-AKT-mTOR signaling pathway to activate transcriptional activity of SREBPs, or acting directly on key enzymes. As a consequence, lipid metabolism in tumor cells is enhanced. b TME encompasses various factors such as hypoxia, acidosis, and nutrient deficiency that promote tumorigenesis and cancer progression through reprogramming lipid metabolism in tumors. Lipid uptake, synthesis, and intracellular lipid accumulation are significantly upregulated in TME by activating key signaling pathways and enzymes
